Variant: GABRB2 mutation
KEGG variant 2561v1, Homo sapiens
Type: Loss of function
Gene: GABRB2  gamma-aminobutyric acid receptor subunit beta-2 isoform 1 precursor

## Variations
mutations; OmimVar: 60023

## Networks
Neuroactive ligand signaling (nt06544)

## Diseases
Early infantile epileptic encephalopathy (H00606)

## References
Ishii A et al. A de novo missense mutation of GABRB2 causes early myoclonic encephalopathy. J Med Genet 54:202-211 (2017) doi:10.1136/jmedgenet-2016-104083
Feng Y et al. Genetic variations in GABA metabolism and epilepsy. Seizure 101:22-29 (2022) doi:10.1016/j.seizure.2022.07.007
